Organism: Saccharomyces cerevisiae S288C
Source: Saccharomyces Genome Database

Activated targets (1):
- SCH9 (YHR205W), serine/threonine protein kinase SCH9: Western blot, cellular response to amino acid starvation

Repressed targets (2):
- GLN3 (YER040W), nitrogen-responsive transcriptional regulator GLN3: Western blot, cellular response to amino acid starvation
- NPR1 (YNL183C), serine/threonine protein kinase NPR1: Western blot, cellular response to amino acid starvation

Regulator: NPR2
Regulator gene: YEL062W, nitrogen permease regulating protein NPR2
